H2AC11: pathway-derived functional interactions
Reactome functional interaction network. Organism: Homo sapiens.

H2AC11 is acted on by [expression control] SIN3A, SMARCA4.